Organism: Aedes aegypti (Yellowfever mosquito) (Culex aegypti)

Sub-pathway: L-arginine from L-ornithine and carbamoyl phosphate
Step 2 of 3: Argininosuccinate synthase, gene AAEL004701, UniProt Q0IFL5, EC 6.3.4.5
  L-citrulline + L-aspartate + ATP = 2-(N(omega)-L-arginino)succinate + AMP + diphosphate + H(+) [RHEA:10932]
  Location: Cytoplasm, cytosol
  Evidence for the pathway: by similarity

Pathway: L-arginine biosynthesis (amino-acid biosynthesis) in Aedes aegypti (Yellowfever mosquito) (Culex aegypti).
